CENTRAL_CELL
Arabidopsis thaliana, PlantGSEA

PO:0020090 central cell

Collection: other

Genes (136):
- AAP8 (amino acid permease 8)
- ABCG39 (pleiotropic drug resistance 11)
- AGL103 (AGAMOUS-like 103)
- AGL23 (AGAMOUS-like 23)
- AGL28 (AGAMOUS-like 28)
- AGL49 (AGAMOUS-like 49)
- AGL52 (AGAMOUS-like 52)
- AGL53 (AGAMOUS-like 53)
- AGL55 (AGAMOUS-like 55)
- AGL61 (AGAMOUS-like 61)
- AGL75 (AGAMOUS-like 75)
- AGL77 (AGAMOUS-like 77)
- AGL78 (AGAMOUS-like 78)
- AGL80 (AGAMOUS-like 80)
- AGL81 (AGAMOUS-like 81)
- AGL82 (AGAMOUS-like 82)
- AGL83 (AGAMOUS-like 83)
- AGL99 (AGAMOUS-like 99)
- AT1G06020 (pfkB-like carbohydrate kinase family protein)
- AT1G11070 (hydroxyproline-rich glycoprotein family protein)
- AT1G11690 (BRANCHLESS TRICHOME-like protein)
- AT1G12660 (thionin-like protein)
- AT1G28030 (2-oxoglutarate (2OG) and Fe(II)-dependent oxygenase superfamily protein)
- AT1G32600 (F-box associated ubiquitination effector family protein)
- AT1G34380 (5'-3' exonuclease family protein)
- AT1G48010 (Plant invertase/pectin methylesterase inhibitor superfamily protein)
- AT1G50340 (Plant invertase/pectin methylesterase inhibitor superfamily protein)
- AT1G50950 (protein disulfide-isomerase 5-like protein (DUF1692))
- AT1G53710 (Calcineurin-like metallo-phosphoesterase superfamily protein)
- AT1G56620 (Plant invertase/pectin methylesterase inhibitor superfamily protein)
- AT1G73560 (Bifunctional inhibitor/lipid-transfer protein/seed storage 2S albumin superfamily protein)
- AT1G73610 (GDSL-like Lipase/Acylhydrolase superfamily protein)
- AT2G02515 (uncharacterized protein)
- AT2G06090 (Plant self-incompatibility protein S1 family)
- AT2G18420 (Gibberellin-regulated family protein)
- AT2G20595 (plant thionin family protein)
- AT2G21110 (Disease resistance-responsive (dirigent-like protein) family protein)
- AT2G23970 (Class I glutamine amidotransferase-like superfamily protein)
- AT2G24970 (spindle/kinetochore-associated protein)
- AT2G26050 (hypothetical protein (DUF1644))
- AT2G39540 (Gibberellin-regulated family protein)
- AT2G46375 (uncharacterized protein)
- AT2G47350 (HIT zinc finger and PAPA-1-like domain-containing protein)
- AT3G03400 (EF hand calcium-binding protein family)
- AT3G04540 (Cysteine-rich protein)
- AT3G05460 (sporozoite surface protein-like protein)
- AT3G09490 (Tetratricopeptide repeat (TPR)-like superfamily protein)
- AT3G10890 (Glycosyl hydrolase superfamily protein)
- AT3G14820 (GDSL-like Lipase/Acylhydrolase superfamily protein)
- AT3G15740 (RING/U-box superfamily protein)
- AT3G22920 (Cyclophilin-like peptidyl-prolyl cis-trans isomerase family protein)
- AT3G23060 (RING/U-box superfamily protein)
- AT3G24510 (Defensin-like (DEFL) family protein)
- AT3G25990 (Homeodomain-like superfamily protein)
- AT3G27290 (RNI-like superfamily protein)
- AT3G28230 (something about silencing protein)
- AT3G43500 (uncharacterized protein)
- AT3G48950 (Pectin lyase-like superfamily protein)
- AT3G49300 (proline-rich family protein)
- AT3G56330 (N2,N2-dimethylguanosine tRNA methyltransferase)
- AT3G59180 (Protein with RNI-like/FBD-like domain)
- AT4G09090 (Carbohydrate-binding X8 domain superfamily protein)
- AT4G10220 (NEP-interacting protein, putative (DUF239))
- AT4G17505 (carboxyl-terminal proteinase-like protein (DUF239))
- AT4G17860 (carboxyl-terminal proteinase-like protein, putative (DUF239))
- AT4G22320 (golgin family A protein)
- AT4G22530 (S-adenosyl-L-methionine-dependent methyltransferases superfamily protein)
- AT4G24175 (kinesin-like protein)
- AT4G30090 (golgin family A protein)
- AT4G30830 (myosin-like protein (Protein of unknown function, DUF593))
- AT4G38700 (Disease resistance-responsive (dirigent-like protein) family protein)
- AT5G09370 (Bifunctional inhibitor/lipid-transfer protein/seed storage 2S albumin superfamily protein)
- AT5G11910 (alpha/beta-Hydrolases superfamily protein)
- AT5G14860 (UDP-Glycosyltransferase superfamily protein)
- AT5G18990 (Pectin lyase-like superfamily protein)
- AT5G20940 (Glycosyl hydrolase family protein)
- AT5G27530 (Pectin lyase-like superfamily protein)
- AT5G39640 (Putative endonuclease or glycosyl hydrolase)
- AT5G49560 (Putative methyltransferase family protein)
- AT5G55690 (MADS-box transcription factor family protein)
- AT5G56200 (C2H2 type zinc finger transcription factor family)
- AT5G56480 (Bifunctional inhibitor/lipid-transfer protein/seed storage 2S albumin superfamily protein)
- AT5G58830 (Subtilisin-like serine endopeptidase family protein)
- AT5G59110 (subtilisin-like serine protease-like protein)
- AT5G59190 (subtilase family protein)
- AT5G59240 (Ribosomal protein S8e family protein)
- AT5G60080 (Protein kinase superfamily protein)
- AT5G65900 (DEA(D/H)-box RNA helicase family protein)
- CDR1 (Eukaryotic aspartyl protease family protein)
- CKI1 (casein kinase I)
- CRK13 (cysteine-rich RLK (RECEPTOR-like protein kinase) 13)
- CRK24 (cysteine-rich RLK (RECEPTOR-like protein kinase) 24)
- CYP77A9 (cytochrome P450, family 77, subfamily A, polypeptide 9)
- CYP81D2 (cytochrome P450, family 81, subfamily D, polypeptide 2)
- CYP96A10 (cytochrome P450, family 96, subfamily A, polypeptide 10)
- D27 (beta-carotene isomerase D27-like protein)
- DME (HhH-GPD base excision DNA repair family protein)
- emb2204 (uncharacterized protein)
- ENODL1 (early nodulin-like protein 1)
- ENODL11 (early nodulin-like protein 11)
- ENODL16 (early nodulin-like protein 16)
- FIS2 (VEFS-Box of polycomb protein)
- FWA (FLOWERING WAGENINGEN)
- GA2OX7 (gibberellin 2-oxidase 7)
- GLR2.9 (glutamate receptor 2.9)
- GulLO3 (D-arabinono-1,4-lactone oxidase family protein)
- GulLO4 (D-arabinono-1,4-lactone oxidase family protein)
- IKU1 (VQ motif-containing protein)
- LAC14 (laccase 14)
- LCR24 (low-molecular-weight cysteine-rich 24)
- LCR59 (low-molecular-weight cysteine-rich 59)
- LCR80 (low-molecular-weight cysteine-rich 80)
- LIS (WD-40 repeat family protein / small nuclear ribonucleoprotein Prp4p-like protein)
- MEE23 (FAD-binding Berberine family protein)
- MES17 (methyl esterase 17)
- MIRO3 (MIRO-related GTP-ase 3)
- MKK7 (MAP kinase kinase 7)
- MPC (maternally expressed pab C-terminal)
- PAP7 (purple acid phosphatase 7)
- PEX3-1 (peroxin 3-1)
- PIRL3 (plant intracellular ras group-related LRR 3)
- PROT2 (proline transporter 2)
- PRR1 (pinoresinol reductase 1)
- RALFL18 (ralf-like 18)
- RKD4 (RWP-RK domain-containing protein)
- SCRL6 (SCR-like 6)
- SRD2 (snRNA activating complex family protein)
- SSL2 (strictosidine synthase-like 2)
- SYCO ARATH (Cysteinyl-tRNA synthetase, class Ia family protein)
- TBL42 (TRICHOME BIREFRINGENCE-LIKE 42)
- TERT (telomerase reverse transcriptase)
- TPPC (Haloacid dehalogenase-like hydrolase (HAD) superfamily protein)
- TPS4 (trehalose-6-phosphatase synthase S4)
- UNE9 (Cytochrome P450 superfamily protein)
- WOX8 (WUSCHEL related homeobox 8)
- ZPR1 (binding protein)
